Pathway figure: Illustration of epithelial cells and ILC3 interactions
Paper: Innate Lymphoid Cells: Regulators of Gut Barrier Function and Immune Homeostasis. Hui Fan, et al. J Immunol Res. 2019;2019:2525984. PMC6942837, F4
Automatic matches of the figure's words to Homo sapiens gene names (unchecked): IL22RA1, CSF2, IL22, FUT2, STAT3, IL17A

Caption: Illustration of epithelial cells and ILC3 interactions. (a) After bacterial infection, ILC3-derived GM-CSF, IL-22, and IL-17 stimulate epithelial cells by activating the IL-22R-NOD2-NF-κB signaling pathway and result in epithelial cells secreting antimicrobial peptides into the mucus layer. (b) ILC3-derived IL-22 and lymphotoxin (LTα1β2) induce fucosyltransferase 2 (Fut2) gene expression in epithelial cells and result in fucose production in the intestinal tract. Fucose can be utilized by commensal bacteria but not by pathological bacteria such as Salmonella typhimurium. ILC: innate lymphoid cell; GM-CSF: granulocyte-macrophage colony stimulating factor; NOD2: nucleotide oligomerization domain-containing protein 2; NF-κB: nuclear factor- (NF-) κB; STAT3: signal transducers and activators of transcription 3.
